Reaction: (R)-acetoin racemase
KEGG reaction R02949

Equation:
(R)-Acetoin <=> (S)-Acetoin

Compounds:
  (R)-Acetoin (C00810, C4H8O2)
  (S)-Acetoin (C01769, C4H8O2)

Substrate-product pairs:
  (R)-Acetoin / (S)-Acetoin (RC00813)

Pathways:
  Butanoate metabolism (map00650)
  Biosynthesis of secondary metabolites (map01110)

Enzymes:
  acetoin racemase (EC 5.1.2.4)

Cross-references:
  RHEA: 12095
